Organism: Homo sapiens
Category: Drug Action

Compounds and other labels in the diagram
Mechlorethamine

Summary
Mechlorethamine also known as nitrogen mustard is an antineoplastic agent which is used to treat Hodgkin's disease, lymphosarcoma, and chronic myelocytic and lymphocytic leukemia. It was formerly developed as a war gas but was then found to have antineoplastic properties. This drug is an analogue of mustard gas and was derived from the toxic gas' warfare research. Alkylating agents like mechlorethamine work by attaching alkyl groups to DNA bases (which prevents DNA synthesis and RNA transcription from affected DNA), damaging DNA by forming crosslinks intrastrand and interstrand (prevents DNA from being separated during synthesis and transcription) and the induction of mispairing of nucleotides leading to mutations. Mechlorethamine is cell cycle phase-nonspecific drug meaning that it targets cells during any phase of the cell cycle.

References
PMID 31643828, PMID 31894937, PMID 31643188

Pathway: Mechlorethamine Action Pathway (PW125973)